MARCO: innate immunity interactions
Curated in InnateDB. Organism: Homo sapiens.

SCGB3A2 physically associates with MARCO (physical association). phage display, monocyte, histiocytic lymphoma cell, PMID 12847263